PARK2-EPS15-EGFR complex
Organism: Mus musculus
Source: CORUM 5.0

Subunits:
1. Egfr
2. Eps15
3. Prkn